Caption: Biosynthetic pathway of astaxanthin. The biosynthetic pathway was grouped into four major modules: the upstream MVA pathway (module 1 or AHT, including atoB, hmgS, and thmgR), the downstream MVA pathway (module 2 or MPPI, including mevk, pmk, pmd, and idi), the lycopene pathway (module 3 or EBIA, including crtEBI and ispA) and the astaxanthin pathway (module 4 or YZW, including crtYZW). Abbreviation for the compounds: HMG-CoA, 3-hydroxy-3-methyl-glutaryl-coenzyme A; MVA, mevalonate; MVAP, phosphomevalonate; MVAPP, diphosphomevalonate; IPP, isopentenyl pyrophosphate; DMAPP, dimethylallyl pyrophosphate; GPP, geranyl pyrophosphate; FPP, farnesyl pyrophosphate; GGPP, geranylgeranyl pyrophosphate. Dashed arrow indicates multiple enzymatic steps. The genes expressed encode the following enzymes: atoB, acetoacetyl-CoA thiolase; hmgS, HMG-CoA synthase; thmgR, truncated HMG-CoA reductase; mevk, mevalonate kinase; pmk, phosphomevalonate kinase; pmd, mevalonate pyrophosphate decarboxylase; idi, IPP isomerase; ispA, FPP synthase; crtE, GGPP synthase; crtB, phytoene synthase; crtI, phytoene desaturase; crtY, lycopene cyclase; crtW, β-carotene ketolase; crtZ, β-carotene hydroxylase
Paper: Multidimensional heuristic process for high-yield production of astaxanthin and fragrance molecules in Escherichia coli. Congqiang Zhang, et al. Nat Commun. 2018;9:1858. PMC5948211, F1
Pathway figure: Biosynthetic pathway of astaxanthin
